L-leucine biosynthesis in Campylobacter concisus (strain 13826)

Class: Amino-acid biosynthesis

Sub-pathway: L-leucine from 3-methyl-2-oxobutanoate
Step 1 of 4: 2-isopropylmalate synthase, gene leuA (Ccon26_14340), UniProt A7ZES2, EC 2.3.3.13
  3-methyl-2-oxobutanoate + acetyl-CoA + H2O = (2S)-2-isopropylmalate + CoA + H(+) [RHEA:21524]
  Cofactors: Mn(2+)
  Location: Cytoplasm
  Evidence for the pathway: by sequence model
Step 2 of 4: 3-isopropylmalate dehydratase large subunit, gene leuC (Ccon26_17620), UniProt A7ZFP0, EC 4.2.1.33
  (2R,3S)-3-isopropylmalate = (2S)-2-isopropylmalate [RHEA:32287]
  Cofactors: [4Fe-4S] cluster
  Evidence for the pathway: by sequence model
